A “tetrapartite” synapse in the CNS: A GABAergic synapse modulated by reciprocal signaling and homeostatic interactions with neighboring astrocytes and microglia []
Synaptic Conversion of Chloride-Dependent Synapses in Spinal Nociceptive Circuits: Roles in Neuropathic Pain. Mark S. Cooper, et al. Pain Res Treat. 2011;2011:738645. PMC3195780, Figure 2

A “tetrapartite” synapse in the CNS: A GABAergic synapse modulated by reciprocal signaling and homeostatic interactions with neighboring astrocytes and microglia []. GABAergic synapses employ ionotropic (GABA-A receptors) and metabotropic (GABA-B) receptors to evoke postsynaptic potentials []. The ionotropic GABA-A receptor is a ligand-gated chloride channel. The metabotropic GABA-B receptor activates a hyperpolarizing potassium conductance through a G-protein-mediated pathway []. As part of their neuroprotective response, activated microglia release brain-derived neurotropic factor (BDNF) in response to neuronal or vascular injury. BDNF triggers a transcriptional downregulation of KCC2 (potassium-chloride cotransporter 2), leading to reduced chloride extrusion from the cell []. Pathological accumulation of intracellular chloride can be reduced by blocking the inward sodium-potassium-chloride cotransporter (NKCC1) with bumetanide []. Diminished functioning of the GABA-A receptor, because of a collapsed chloride gradient, could be compensated for applying baclofen, a GABA-B agonist []. As pain therapeutics, bumetanide and baclofen, offer different physiological approaches to deal with the chloride-opathy in the postsynaptic neuronal cell.

Candidate Homo sapiens genes, from OCR of the figure and alias matching: BDNF, SLC12A5
